Organism: Homo sapiens
Source: DisGeNet, disease

Members (31):
BUB1B, CASK, CEP63, DNM1L, DONSON, DYNC1H1, ERCC6, FOXG1, H4C4, KATNB1, KIF2A, KIF5C, KIFBP, MFSD2A, MIR17HG, NDE1, ORC1, PLK4, PNKP, PQBP1, SIN3A, SLC2A1, STAMBP, TCF4, TRAIP, TSEN2, TSEN34, TSEN54, TUBG1, WDR62, ZC4H2

Category: Microlissencephaly